conserved hypothetical protein (PA1563); also called ygdE

Organism: Pseudomonas aeruginosa PAO1
Location: Cytoplasmic
General function: methylation
Specific function: methyltransferase activity